Organism: Bos taurus
Type: enzyme
General function: Involved in dopamine receptor activity
Specific function: Dopamine receptor whose activity is mediated by G proteins which activate adenylyl cyclase.

Associated metabolites:
Dopamine

Protein: D(1A) dopamine receptor (gene DRD1, UniProt Q95136, BMDBP02697)